Pathway figure: HepG2 metabolite levels near the glycolytic and TCA circuits
Paper: Why Does the Antioxidant Complex Twendee X® Prevent Dementia?. Fukka You, et al. Int J Mol Sci. 2023 Aug;24(16). PMC10455760, F3
Text mining of the figure suggests these Homo sapiens genes: RASA1, RGS6, WDTC1, ATP8A2, ABL2, RERE, PAEP, PREP, PTPN22, DECR1

Caption: HepG2 metabolite levels near the glycolytic and TCA circuits. Metabolites detected in this study are plotted in the metabolic pathway using VANTED software version 2.6.3. The graph shows relative area values for Control (blue) and Twendee X® (red). Values in the graph represent the mean ± SD. N.D.: not detected. 1,3-DPG, 1,3-Diphospoglycerate; 2-OG, 2-Oxoglutaric acid; 2-PG, 2-Phosphoglyceric acid; 3-HBA, 3-Hydroxybutyric acid; 3-PG, 3-Phosphoglyceric acid; 6-PG, 6-Phosphogluconic acid; AcCoA, Acetyl coenzyme A_divalent; ADP, Adenosine diphosphate; ADP-Rib, ADP-ribose; Ala, Alanine; Arg, Arginine; Asp, Aspartic acid; ATP, Adenosine triphosphate; CMP-NeuNAc, Cytidine-5′-monophosphate--N-acetylneuraminate; CoA, Coenzyme A_divalent; DHAP, Dihydroxyacetone phosphate; E4P, Erythrose 4-phosphate; F1,6P, Fructose 1,6-diphosphate; D-F1P, Fructose 1-phosphate; F6P, Fructose 6-phosphate; Gal1P, Galactose 1-phosphate; GDP-fucose, Guanosine diphosphate-fucose; GDP-Man, Guanosine diphosphate-mannose; Glu, Glucose; Glc-6P, Glucosamine 6-phosphate; G1P, Glucose 1-phosphate; G6P, Glucose 6-phosphate; GAP, Glyceraldehyde 3-phosphate; G3P, Glycerol 3-phosphate; Man1P, Mannose 1-phosphate; Man6P, Mannose 6-phosphate; Malonyl-CoA, Malonyl coenzyme A_divalent; GlcNAc, N-Acetylglucosamine; GlcNAc-P, N-Acetylglucosamine 1-phosphate; NAcGlcNP, N-Acetylglucosamine 6-phosphate; ManNAc, N-Acetylmannosamine; NeuNAc, N-Acetylneuraminic acid; NAD, Nicotinamide adenine dinucleotide; NADH, Reduced nicotinamide adenine dinucleotide; NADP, Nicotinamide adenine dinucleotide phosphate; NADPH, Reduced nicotinamide adenine dinucleotide phosphate_divalent; PEP, Phosphoenolpyruvic acid; PRPP, Phosphoribosyl pyrophosphate; R5P, Ribose 5-phosphate; Ru5P, Ribulose 5-phosphate; S7P, Sedoheptulose 7-phosphate; SucCoA, Succinyl coenzyme A_divalent; UDP-Glc, Uridine diphosphate-glucose; UDP-GlcA, Uridine diphosphate-glucuronic acid; UDP-GlcNAc, Uridine diphosphate-N-acetylglucosamine; X5P, Xylulose 5-phosphate
